# SLC10A4, solute carrier family 10, member 4 (Homo sapiens)

Lipid-related gene in the LIPID MAPS Proteome Database (LMP002225). Gene ID 201780. UniProt Q96EP9.

Synonyms: P4
Alternate names: sodium/bile acid cotransporter 4; bile acid transporter SLC10A4; Na(+)/bile acid cotransporter 4; solute carrier family 10 (sodium/bile acid cotransporter family), member 4
Map Location: 4p11
Function: Transporter for bile acids.
Ptm: Activated following N-terminal proteolytic cleavage by thrombin and/or proteases.
Similarity: Belongs to the bile acid:sodium symporter (BASS) (TC 2.A.28) family.
Subcellular Location: Cell membrane ; Multi-pass membrane protein .
Tissue Specificity: Highly expressed in brain and small intestine, and moderately expressed in colon, heart, prostate, and testis. Very low levels were detected in kidney, liver, ovary, placenta, spleen, and thymus.
GO function: bile acid:sodium symporter activity (IEA)
GO component: integral component of membrane (IEA); plasma membrane (IEA)
Domains: Bile acid:sodium symporter/arsenical resistance protein Acr3